# SLC31A1 (solute carrier family 31 member 1)

Organism: Homo sapiens
Source: OmniPath curated transcription factor targets

Targets, with the resources that list them (3):
- CREB1 (cAMP responsive element binding protein 1): KEGG
- NFATC1 (nuclear factor of activated T cells 1): KEGG
- FOS (Fos proto-oncogene, AP-1 transcription factor subunit): KEGG
